Colchicine
Bos taurus, Comparative Toxicogenomics Database, MeSH D003078

Interactions in context:
- ABCC1 protein results in decreased susceptibility to Colchicine (PMID 12067707)
